# PNLIPRP2 (Pancreatic lipase-related protein 2, P54317), Homo sapiens

Lipid metabolism enzyme curated in SwissLipids (SLP:000001434). Curated reactions: 17.

- 1-(9Z)-octadecenoylglycerol + H2O => H+ + glycerol + (9Z)-octadecenoate [RHEA:38488]
- H2O + 1,2,3-tributanoylglycerol => H+ + dibutanoylglycerol + butyrate [RHEA:40476]
- H2O + 1,2,3-trioctanoylglycerol => dioctanoylglycerol + octanoate + H+ [RHEA:47865]
- 1,2-diacyl-3-O-[α-D-galactosyl-(1→6)-β-D-galactosyl]-sn-glycerol + H2O => a fatty acid + acyl-3-O-[α-D-galactosyl-(1→6)-β-D-galactosyl]-sn-glycerol + H+ [RHEA:48373]
- H2O + (9Z)-octadecenoylglycerol => glycerol + (9Z)-octadecenoate + H+ [RHEA:39956]
- 1,2,3-tri-(9Z-octadecenoyl)-glycerol + H2O => (9Z)-octadecenoate + di-(9Z)-octadecenoylglycerol + H+ [RHEA:38576]
- H2O + di-(9Z)-octadecenoylglycerol => H+ + (9Z)-octadecenoylglycerol + (9Z)-octadecenoate [RHEA:47869]
- 1,2,3-tripropanoylglycerol + H2O => H+ + dipropanoylglycerol + propionate [RHEA:48025]
- 1,2-diacyl-sn-glycero-3-phosphocholine + H2O => H+ + Fatty acids + acyl-sn-glycero-3-phosphocholine [RHEA:44665]
- H2O + 1,2-didodecanoyl-3-O-[alpha-D-galactosyl-(1->6)-beta-D-galactosyl]-sn-glycerol => H+ + dodecanoyl-3-O-[alpha-D-galactosyl-(1->6)-beta-D-galactosyl]-sn-glycerol + dodecanoate [RHEA:48517]
- 1-beta-D-galactosyl-2,3-didodecanoyl-sn-glycerol + H2O => dodecanoate + H+ + 1-beta-D-galactosyl-dodecanoyl-sn-glycerol [RHEA:48537]
- H2O + 1,2-didodecanoyl-3-beta-D-galactosyl-sn-glycerol => dodecanoate + dodecanoyl-3-beta-D-galactosyl-sn-glycerol + H+ [RHEA:48541]
- H2O + 1,2-didecanoylglycerol => decanoylglycerol + H+ + decanoate [RHEA:48597]
- H2O + 1,2-dioctanoyl-3-O-[beta-D-galactosyl-(1->6)-alpha-D-galactosyl]-sn-glycerol => octanoate + H+ + octanoyl-3-O-[alpha-D-galactosyl-(1->6)-beta-D-galactosyl]-sn-glycerol [RHEA:48693]
- 1,2-dioctanoyl-3-beta-D-galactosyl-sn-glycerol + H2O => 3-(beta-D-galactosyl)monooctanoyl-sn-glycerol + octanoate + H+ [RHEA:48697]
- H2O + long chain 1,2-diacyl-3-O-beta-D-galactosyl-sn-glycerol => long chain acyl-3-O-beta-D-galactosyl-sn-glycerol + H+ + Fatty acids [RHEA:48701]
- H2O + long chain 1,2-diacyl-3-O-[beta-D-galactosyl-(1->6)-alpha-D-galactosyl]-sn-glycerol => long chain acyl-3-O-[alpha-D-galactosyl-(1->6)-beta-D-galactosyl]-sn-glycerol + Fatty acids + H+ [RHEA:48709]